Oxaliplatin (part 3 of 10)
Rattus norvegicus, Comparative Toxicogenomics Database, MeSH D000077150

- [Oxaliplatin co-treated with Topotecan] results in decreased expression of CMSS1 mRNA (PMID 25729387)
- [Oxaliplatin co-treated with Topotecan] results in increased expression of CMTM3 mRNA (PMID 25729387)
- [Oxaliplatin co-treated with Topotecan] results in increased expression of CNDP1 mRNA (PMID 25729387)
- [Oxaliplatin co-treated with Topotecan] results in decreased expression of CNKSR3 mRNA (PMID 25729387)
- [Oxaliplatin co-treated with Topotecan] results in decreased expression of CNN3 mRNA (PMID 25729387)
- [Oxaliplatin co-treated with Topotecan] results in decreased expression of CNOT1 mRNA (PMID 25729387)
- [Oxaliplatin co-treated with Topotecan] results in decreased expression of CNOT2 mRNA (PMID 25729387)
- [Oxaliplatin co-treated with Topotecan] results in decreased expression of CNOT4 mRNA (PMID 25729387)
- [Oxaliplatin co-treated with Topotecan] results in decreased expression of CNOT6L mRNA (PMID 25729387)
- [Oxaliplatin co-treated with Topotecan] results in decreased expression of CNPY1 mRNA (PMID 25729387)
- [Oxaliplatin co-treated with Topotecan] results in increased expression of CNRIP1 mRNA (PMID 25729387)
- [Oxaliplatin co-treated with Topotecan] results in decreased expression of CNTROB mRNA (PMID 25729387)
- [Oxaliplatin co-treated with Topotecan] results in decreased expression of COG5 mRNA (PMID 25729387)
- [Oxaliplatin co-treated with Topotecan] results in increased expression of COL11A1 mRNA (PMID 25729387)
- [Oxaliplatin co-treated with Topotecan] results in increased expression of COL12A1 mRNA (PMID 25729387)
- [Oxaliplatin co-treated with Topotecan] results in increased expression of COL14A1 mRNA (PMID 25729387)
- [Oxaliplatin co-treated with Topotecan] results in increased expression of COL1A1 mRNA (PMID 25729387)
- [Oxaliplatin co-treated with Topotecan] results in increased expression of COL1A2 mRNA (PMID 25729387)
- [Oxaliplatin co-treated with Topotecan] results in increased expression of COL2A1 mRNA (PMID 25729387)
- [Oxaliplatin co-treated with Topotecan] results in increased expression of COL3A1 mRNA (PMID 25729387)
- [Oxaliplatin co-treated with Topotecan] results in increased expression of COL4A1 mRNA (PMID 25729387)
- [Oxaliplatin co-treated with Topotecan] results in increased expression of COL4A2 mRNA (PMID 25729387)
- [Oxaliplatin co-treated with Topotecan] results in increased expression of COL5A1 mRNA (PMID 25729387)
- [Oxaliplatin co-treated with Topotecan] results in increased expression of COL5A2 mRNA (PMID 25729387)
- [Oxaliplatin co-treated with Topotecan] results in increased expression of COL6A1 mRNA (PMID 25729387)
- [Oxaliplatin co-treated with Topotecan] results in increased expression of COL6A2 mRNA (PMID 25729387)
- [Oxaliplatin co-treated with Topotecan] results in increased expression of COL8A1 mRNA (PMID 25729387)
- [Oxaliplatin co-treated with Topotecan] results in increased expression of COLEC12 mRNA (PMID 25729387)
- [Oxaliplatin co-treated with Topotecan] results in decreased expression of COMMD1 mRNA (PMID 25729387)
- [Oxaliplatin co-treated with Topotecan] results in decreased expression of COMMD10 mRNA (PMID 25729387)
- [Oxaliplatin co-treated with Topotecan] results in decreased expression of COPG2 mRNA (PMID 25729387)
- [Oxaliplatin co-treated with Topotecan] results in increased expression of COPZ2 mRNA (PMID 25729387)
- [Oxaliplatin co-treated with Topotecan] results in decreased expression of COQ3 mRNA (PMID 25729387)
- [Oxaliplatin co-treated with Topotecan] results in decreased expression of COQ7 mRNA (PMID 25729387)
- [Oxaliplatin co-treated with Topotecan] results in decreased expression of COX11 mRNA (PMID 25729387)
- [Oxaliplatin co-treated with Topotecan] results in increased expression of CPE mRNA (PMID 25729387)
- [Oxaliplatin co-treated with Topotecan] results in increased expression of CPED1 mRNA (PMID 25729387)
- [Oxaliplatin co-treated with Topotecan] results in decreased expression of CPNE8 mRNA (PMID 25729387)
- [Oxaliplatin co-treated with Topotecan] results in decreased expression of CPOX mRNA (PMID 25729387)
- [Oxaliplatin co-treated with Topotecan] results in decreased expression of CPPED1 mRNA (PMID 25729387)
- [Oxaliplatin co-treated with Topotecan] results in decreased expression of CPSF6 mRNA (PMID 25729387)
- [Oxaliplatin co-treated with Topotecan] results in decreased expression of CPT1A mRNA (PMID 25729387)
- CREB1 protein affects the reaction [Oxaliplatin results in increased expression of SCN8A mRNA] (PMID 37453670)
- CREB1 protein affects the reaction [Oxaliplatin results in increased expression of SCN8A protein] (PMID 37453670)
- Oxaliplatin promotes the reaction [CREB1 protein binds to SCN8A promoter] (PMID 37453670)
- Oxaliplatin results in increased expression of and results in increased phosphorylation of CREB1 protein (PMID 37453670)
- RAF1 protein affects the reaction [Oxaliplatin results in increased expression of and results in increased phosphorylation of CREB1 protein] (PMID 37453670)
- U 0126 inhibits the reaction [Oxaliplatin results in increased expression of and results in increased phosphorylation of CREB1 protein] (PMID 37453670)
- [Oxaliplatin co-treated with Topotecan] results in decreased expression of CREBBP mRNA (PMID 25729387)
- [Oxaliplatin co-treated with Topotecan] results in increased expression of CREM mRNA (PMID 25729387)
- [Oxaliplatin co-treated with Topotecan] results in increased expression of CRIM1 mRNA (PMID 25729387)
- [Oxaliplatin co-treated with Topotecan] results in increased expression of CRISPLD2 mRNA (PMID 25729387)
- [Oxaliplatin co-treated with Topotecan] results in increased expression of CRTAP mRNA (PMID 25729387)
- [Oxaliplatin co-treated with Topotecan] results in increased expression of CRYBA4 mRNA (PMID 25729387)
- [Oxaliplatin co-treated with Topotecan] results in decreased expression of CRYL1 mRNA (PMID 25729387)
- [Oxaliplatin co-treated with Topotecan] results in increased expression of CRYM mRNA (PMID 25729387)
- [Oxaliplatin co-treated with Topotecan] results in increased expression of CSF1 mRNA (PMID 25729387)
- [Oxaliplatin co-treated with Topotecan] results in increased expression of CSF3R mRNA (PMID 25729387)
- [Oxaliplatin co-treated with Topotecan] results in decreased expression of CSGALNACT1 mRNA (PMID 25729387)
- [Oxaliplatin co-treated with Topotecan] results in decreased expression of CSNK1G3 mRNA (PMID 25729387)
- [Oxaliplatin co-treated with Topotecan] results in decreased expression of CSPP1 mRNA (PMID 25729387)
- [Oxaliplatin co-treated with Topotecan] results in increased expression of CSRNP1 mRNA (PMID 25729387)
- [Oxaliplatin co-treated with Topotecan] results in decreased expression of CSTPP1 mRNA (PMID 25729387)
- [Oxaliplatin co-treated with Topotecan] results in decreased expression of CTBP1 mRNA (PMID 25729387)
- [Oxaliplatin co-treated with Topotecan] results in decreased expression of CTCF mRNA (PMID 25729387)
- [Oxaliplatin co-treated with Topotecan] results in decreased expression of CTDSPL mRNA (PMID 25729387)
- [Oxaliplatin co-treated with Topotecan] results in increased expression of CTHRC1 mRNA (PMID 25729387)
- [Oxaliplatin co-treated with Topotecan] results in increased expression of CTLA2A mRNA (PMID 25729387)
- [Oxaliplatin co-treated with Topotecan] results in increased expression of CTNNA1 mRNA (PMID 25729387)
- [Oxaliplatin co-treated with Topotecan] results in decreased expression of CTNNAL1 mRNA (PMID 25729387)
- [Oxaliplatin co-treated with Topotecan] results in decreased expression of CTNNBL1 mRNA (PMID 25729387)
- [Oxaliplatin co-treated with Topotecan] results in decreased expression of CTPS2 mRNA (PMID 25729387)
- [Oxaliplatin co-treated with Topotecan] results in increased expression of CTSC mRNA (PMID 25729387)
- [Oxaliplatin co-treated with Topotecan] results in decreased expression of CTSE mRNA (PMID 25729387)
- [Oxaliplatin co-treated with Topotecan] results in increased expression of CTSF mRNA (PMID 25729387)
- [Oxaliplatin co-treated with Topotecan] results in increased expression of CTSK mRNA (PMID 25729387)
- [Oxaliplatin co-treated with Topotecan] results in increased expression of CTSL mRNA (PMID 25729387)
- [Oxaliplatin co-treated with Topotecan] results in increased expression of CTSS mRNA (PMID 25729387)
- [Oxaliplatin co-treated with Topotecan] results in increased expression of CTTNBP2NL mRNA (PMID 25729387)
- [Oxaliplatin co-treated with Topotecan] results in decreased expression of CUEDC2 mRNA (PMID 25729387)
- [Oxaliplatin co-treated with Topotecan] results in decreased expression of CUL1 mRNA (PMID 25729387)
- [Oxaliplatin co-treated with Topotecan] results in decreased expression of CUL3 mRNA (PMID 25729387)
- [Oxaliplatin co-treated with Topotecan] results in decreased expression of CUL4A mRNA (PMID 25729387)
- [Oxaliplatin co-treated with Topotecan] results in decreased expression of CUX1 mRNA (PMID 25729387)
- [Oxaliplatin co-treated with Topotecan] results in increased expression of CXCL1 mRNA (PMID 25729387)
- [Oxaliplatin co-treated with Topotecan] results in increased expression of CXCL10 mRNA (PMID 25729387)
- [Oxaliplatin co-treated with Topotecan] results in increased expression of CXCL11 mRNA (PMID 25729387)
- [Oxaliplatin co-treated with Topotecan] results in increased expression of CXCL12 mRNA (PMID 25729387)
- [Oxaliplatin co-treated with Topotecan] results in increased expression of CXCL16 mRNA (PMID 25729387)
- [Oxaliplatin co-treated with Topotecan] results in increased expression of CXCL2 mRNA (PMID 25729387)
- [Oxaliplatin co-treated with Topotecan] results in increased expression of CXCL6 mRNA (PMID 25729387)
- [Oxaliplatin co-treated with Topotecan] results in increased expression of CXCL9 mRNA (PMID 25729387)
- [Oxaliplatin co-treated with Topotecan] results in increased expression of CXCR2 mRNA (PMID 25729387)
- [Oxaliplatin co-treated with Topotecan] results in increased expression of CXCR3 mRNA (PMID 25729387)
- [Oxaliplatin co-treated with Topotecan] results in decreased expression of CYB5A mRNA (PMID 25729387)
- [Oxaliplatin co-treated with Topotecan] results in decreased expression of CYFIP2 mRNA (PMID 25729387)
- [Oxaliplatin co-treated with Topotecan] results in increased expression of CYP1B1 mRNA (PMID 25729387)
- [Oxaliplatin co-treated with Topotecan] results in increased expression of CYP26B1 mRNA (PMID 25729387)
- [Oxaliplatin co-treated with Topotecan] results in decreased expression of CYRIB mRNA (PMID 25729387)
- [Oxaliplatin co-treated with Topotecan] results in decreased expression of CYTH3 mRNA (PMID 25729387)
- [Oxaliplatin co-treated with Topotecan] results in decreased expression of DAAM1 mRNA (PMID 25729387)
- [Oxaliplatin co-treated with Topotecan] results in increased expression of DAB2 mRNA (PMID 25729387)
- [Oxaliplatin co-treated with Topotecan] results in decreased expression of DAPK1 mRNA (PMID 25729387)
- [Oxaliplatin co-treated with Topotecan] results in decreased expression of DAPK2 mRNA (PMID 25729387)
- [Oxaliplatin co-treated with Topotecan] results in decreased expression of DAZAP1 mRNA (PMID 25729387)
- [Oxaliplatin co-treated with Topotecan] results in decreased expression of DBI mRNA (PMID 25729387)
- [Oxaliplatin co-treated with Topotecan] results in increased expression of DBN1 mRNA (PMID 25729387)
- [Oxaliplatin co-treated with Topotecan] results in decreased expression of DCK mRNA (PMID 25729387)
- [Oxaliplatin co-treated with Topotecan] results in increased expression of DCLK1 mRNA (PMID 25729387)
- [Oxaliplatin co-treated with Topotecan] results in decreased expression of DCLRE1B mRNA (PMID 25729387)
- [Oxaliplatin co-treated with Topotecan] results in increased expression of DCN mRNA (PMID 25729387)
- [Oxaliplatin co-treated with Topotecan] results in decreased expression of DCPS mRNA (PMID 25729387)
- [Oxaliplatin co-treated with Topotecan] results in decreased expression of DCTPP1 mRNA (PMID 25729387)
- [Oxaliplatin co-treated with Topotecan] results in decreased expression of DDB1 mRNA (PMID 25729387)
- [Oxaliplatin co-treated with Topotecan] results in decreased expression of DDHD1 mRNA (PMID 25729387)
- [Oxaliplatin co-treated with Topotecan] results in increased expression of DDIAS mRNA (PMID 25729387)
- [Oxaliplatin co-treated with Topotecan] results in increased expression of DDIT3 mRNA (PMID 25729387)
- [Oxaliplatin co-treated with Topotecan] results in increased expression of DDIT4 mRNA (PMID 25729387)
- [Oxaliplatin co-treated with Topotecan] results in increased expression of DDR2 mRNA (PMID 25729387)
- [Oxaliplatin co-treated with Topotecan] results in decreased expression of DDX1 mRNA (PMID 25729387)
- [Oxaliplatin co-treated with Topotecan] results in decreased expression of DDX10 mRNA (PMID 25729387)
- [Oxaliplatin co-treated with Topotecan] results in decreased expression of DDX19A mRNA (PMID 25729387)
- [Oxaliplatin co-treated with Topotecan] results in decreased expression of DDX39A mRNA (PMID 25729387)
- [Oxaliplatin co-treated with Topotecan] results in increased expression of DDX6 mRNA (PMID 25729387)
- [Oxaliplatin co-treated with Topotecan] affects the expression of DDX60 mRNA (PMID 25729387)
- [Oxaliplatin co-treated with Topotecan] results in decreased expression of DECR1 mRNA (PMID 25729387)
- [Oxaliplatin co-treated with Topotecan] results in increased expression of DEFB24 mRNA (PMID 25729387)
- [Oxaliplatin co-treated with Topotecan] results in decreased expression of DEK mRNA (PMID 25729387)
- [Oxaliplatin co-treated with Topotecan] results in increased expression of DENND2B mRNA (PMID 25729387)
- [Oxaliplatin co-treated with Topotecan] results in increased expression of DENND2C mRNA (PMID 25729387)
- [Oxaliplatin co-treated with Topotecan] results in decreased expression of DENND3 mRNA (PMID 25729387)
- [Oxaliplatin co-treated with Topotecan] results in decreased expression of DENND4A mRNA (PMID 25729387)
- [Oxaliplatin co-treated with Topotecan] results in decreased expression of DENND4C mRNA (PMID 25729387)
- [Oxaliplatin co-treated with Topotecan] results in decreased expression of DEPDC1 mRNA (PMID 25729387)
- [Oxaliplatin co-treated with Topotecan] results in decreased expression of DEPDC1B mRNA (PMID 25729387)
- [Oxaliplatin co-treated with Topotecan] results in increased expression of DEPDC7 mRNA (PMID 25729387)
- [Oxaliplatin co-treated with Topotecan] results in increased expression of DGAT2 mRNA (PMID 25729387)
- [Oxaliplatin co-treated with Topotecan] results in increased expression of DGKA mRNA (PMID 25729387)
- [Oxaliplatin co-treated with Topotecan] results in decreased expression of DGKD mRNA (PMID 25729387)
- [Oxaliplatin co-treated with Topotecan] results in decreased expression of DHFR mRNA (PMID 25729387)
- [Oxaliplatin co-treated with Topotecan] results in decreased expression of DHRS11 mRNA (PMID 25729387)
- [Oxaliplatin co-treated with Topotecan] results in decreased expression of DHRS13 mRNA (PMID 25729387)
- [Oxaliplatin co-treated with Topotecan] results in increased expression of DHX36 mRNA (PMID 25729387)
- [Oxaliplatin co-treated with Topotecan] results in increased expression of DHX58 mRNA (PMID 25729387)
- [Oxaliplatin co-treated with Topotecan] results in decreased expression of DIAPH3 mRNA (PMID 25729387)
- [Oxaliplatin co-treated with Topotecan] results in decreased expression of DICER1 mRNA (PMID 25729387)
- [Oxaliplatin co-treated with Topotecan] results in decreased expression of DIMT1 mRNA (PMID 25729387)
- [Oxaliplatin co-treated with Topotecan] results in decreased expression of DKC1 mRNA (PMID 25729387)
- [Oxaliplatin co-treated with Topotecan] results in decreased expression of DLG1 mRNA (PMID 25729387)
- [Oxaliplatin co-treated with Topotecan] results in increased expression of DLG5 mRNA (PMID 25729387)
- [Oxaliplatin co-treated with Topotecan] results in increased expression of DLGAP4 mRNA (PMID 25729387)
- [Oxaliplatin co-treated with Topotecan] results in decreased expression of DLGAP5 mRNA (PMID 25729387)
- [Oxaliplatin co-treated with Topotecan] results in increased expression of DLX5 mRNA (PMID 25729387)
- [Oxaliplatin co-treated with Topotecan] results in decreased expression of DMTN mRNA (PMID 25729387)
- [Topotecan co-treated with Oxaliplatin] results in decreased expression of DMTN mRNA (PMID 25729387)
- [Oxaliplatin co-treated with Topotecan] results in decreased expression of DMXL1 mRNA (PMID 25729387)
- [Oxaliplatin co-treated with Topotecan] results in decreased expression of DMXL2 mRNA (PMID 25729387)
- [Oxaliplatin co-treated with Topotecan] results in increased expression of DNAH1 mRNA (PMID 25729387)
- [Oxaliplatin co-treated with Topotecan] results in decreased expression of DNAJA3 mRNA (PMID 25729387)
- [Oxaliplatin co-treated with Topotecan] results in decreased expression of DNAJA4 mRNA (PMID 25729387)
- [Oxaliplatin co-treated with Topotecan] results in decreased expression of DNAJC1 mRNA (PMID 25729387)
- [Oxaliplatin co-treated with Topotecan] results in decreased expression of DNAJC13 mRNA (PMID 25729387)
- [Oxaliplatin co-treated with Topotecan] results in decreased expression of DNAJC9 mRNA (PMID 25729387)
- [Oxaliplatin co-treated with Topotecan] results in decreased expression of DNMT1 mRNA (PMID 25729387)
- [Oxaliplatin co-treated with Topotecan] results in decreased expression of DNPH1 mRNA (PMID 25729387)
- [Oxaliplatin co-treated with Topotecan] results in decreased expression of DOCK10 mRNA (PMID 25729387)
- [Oxaliplatin co-treated with Topotecan] results in decreased expression of DOCK11 mRNA (PMID 25729387)
- [Oxaliplatin co-treated with Topotecan] results in decreased expression of DOCK5 mRNA (PMID 25729387)
- [Oxaliplatin co-treated with Topotecan] results in decreased expression of DONSON mRNA (PMID 25729387)
- [Oxaliplatin co-treated with Topotecan] results in decreased expression of DPEP2 mRNA (PMID 25729387)
- [Oxaliplatin co-treated with Topotecan] results in decreased expression of DPF3 mRNA (PMID 25729387)
- [Oxaliplatin co-treated with Topotecan] results in decreased expression of DPH5 mRNA (PMID 25729387)
- [Oxaliplatin co-treated with Topotecan] results in decreased expression of DPP4 mRNA (PMID 25729387)
- [Oxaliplatin co-treated with Topotecan] results in decreased expression of DPY19L1 mRNA (PMID 25729387)
- [Oxaliplatin co-treated with Topotecan] results in decreased expression of DPY30 mRNA (PMID 25729387)
- [Oxaliplatin co-treated with Topotecan] results in increased expression of DRAM1 mRNA (PMID 25729387)
- [Oxaliplatin co-treated with Topotecan] results in decreased expression of DROSHA mRNA (PMID 25729387)
- [Oxaliplatin co-treated with Topotecan] results in decreased expression of DSCC1 mRNA (PMID 25729387)
- [Oxaliplatin co-treated with Topotecan] results in decreased expression of DSN1 mRNA (PMID 25729387)
- [Oxaliplatin co-treated with Topotecan] results in increased expression of DST mRNA (PMID 25729387)
- [Oxaliplatin co-treated with Topotecan] results in decreased expression of DSTYK mRNA (PMID 25729387)
- [Oxaliplatin co-treated with Topotecan] results in decreased expression of DTD1 mRNA (PMID 25729387)
- [Oxaliplatin co-treated with Topotecan] results in decreased expression of DTD2 mRNA (PMID 25729387)
- [Oxaliplatin co-treated with Topotecan] results in increased expression of DTNB mRNA (PMID 25729387)
- [Oxaliplatin co-treated with Topotecan] results in decreased expression of DTNBP1 mRNA (PMID 25729387)
- [Oxaliplatin co-treated with Topotecan] results in decreased expression of DTWD2 mRNA (PMID 25729387)
- [Oxaliplatin co-treated with Topotecan] results in increased expression of DTX3L mRNA (PMID 25729387)
- [Oxaliplatin co-treated with Topotecan] results in increased expression of DUSP1 mRNA (PMID 25729387)
- [Oxaliplatin co-treated with Topotecan] results in increased expression of DUSP2 mRNA (PMID 25729387)
- [Oxaliplatin co-treated with Topotecan] results in increased expression of DUSP3 mRNA (PMID 25729387)
- [Oxaliplatin co-treated with Topotecan] results in increased expression of DUSP5 mRNA (PMID 25729387)
- [Oxaliplatin co-treated with Topotecan] results in increased expression of DUSP6 mRNA (PMID 25729387)
- [Oxaliplatin co-treated with Topotecan] results in decreased expression of DUT mRNA (PMID 25729387)
- [Oxaliplatin co-treated with Topotecan] results in decreased expression of DYM mRNA (PMID 25729387)
- [Oxaliplatin co-treated with Topotecan] results in decreased expression of DYRK1A mRNA (PMID 25729387)
- [Oxaliplatin co-treated with Topotecan] results in decreased expression of DYRK3 mRNA (PMID 25729387)
- [Oxaliplatin co-treated with Topotecan] affects the expression of DYSF mRNA (PMID 25729387)
- [Oxaliplatin co-treated with Topotecan] results in decreased expression of E2F8 mRNA (PMID 25729387)
- [Oxaliplatin co-treated with Topotecan] results in decreased expression of EBF1 mRNA (PMID 25729387)
- [Oxaliplatin co-treated with Topotecan] affects the expression of EBF3 mRNA (PMID 25729387)
- [Oxaliplatin co-treated with Topotecan] results in increased expression of EBI3 mRNA (PMID 25729387)
- [Oxaliplatin co-treated with Topotecan] results in decreased expression of EBNA1BP2 mRNA (PMID 25729387)
- [Oxaliplatin co-treated with Topotecan] results in decreased expression of ECI2 mRNA (PMID 25729387)
- [Oxaliplatin co-treated with Topotecan] results in increased expression of ECI3 mRNA (PMID 25729387)
- [Oxaliplatin co-treated with Topotecan] results in decreased expression of ECPAS mRNA (PMID 25729387)
- [Oxaliplatin co-treated with Topotecan] results in decreased expression of ECT2 mRNA (PMID 25729387)
- [Oxaliplatin co-treated with Topotecan] results in decreased expression of EEF1AKMT2 mRNA (PMID 25729387)
- [Oxaliplatin co-treated with Topotecan] results in decreased expression of EEF1E1 mRNA (PMID 25729387)
- [Oxaliplatin co-treated with Topotecan] results in increased expression of EEPD1 mRNA (PMID 25729387)
- [Oxaliplatin co-treated with Topotecan] results in decreased expression of EFCAB7 mRNA (PMID 25729387)
- [Oxaliplatin co-treated with Topotecan] results in increased expression of EFEMP2 mRNA (PMID 25729387)
- [Oxaliplatin co-treated with Topotecan] results in increased expression of EFNA1 mRNA (PMID 25729387)
- [Oxaliplatin co-treated with Topotecan] results in decreased expression of EFR3A mRNA (PMID 25729387)
- [Oxaliplatin co-treated with Topotecan] results in decreased expression of EGFL6 mRNA (PMID 25729387)
- [Oxaliplatin co-treated with Topotecan] results in increased expression of EGFL7 mRNA (PMID 25729387)
- [Oxaliplatin co-treated with Topotecan] results in increased expression of EGFR mRNA (PMID 25729387)
- [Oxaliplatin co-treated with Topotecan] results in increased expression of EGR1 mRNA (PMID 25729387)
- [Oxaliplatin co-treated with Topotecan] results in increased expression of EGR2 mRNA (PMID 25729387)
- [Oxaliplatin co-treated with Topotecan] results in increased expression of EHD2 mRNA (PMID 25729387)
- [Oxaliplatin co-treated with Topotecan] results in decreased expression of EHMT1 mRNA (PMID 25729387)
- [Oxaliplatin co-treated with Topotecan] results in increased expression of EIF1 mRNA (PMID 25729387)
- [Oxaliplatin co-treated with Topotecan] results in decreased expression of EIF2AK1 mRNA (PMID 25729387)
- [Oxaliplatin co-treated with Topotecan] results in increased expression of EIF2AK2 mRNA (PMID 25729387)
- Lycopene inhibits the reaction [Oxaliplatin results in increased expression of EIF2AK3 mRNA] (PMID 32544411)
- naringin inhibits the reaction [Oxaliplatin results in increased expression of EIF2AK3 mRNA] (PMID 38037725)
- [Oxaliplatin co-treated with Topotecan] results in decreased expression of EIF2AK3 mRNA (PMID 25729387)
- [Oxaliplatin co-treated with Topotecan] results in decreased expression of EIF2S3X mRNA (PMID 25729387)
- [Oxaliplatin co-treated with Topotecan] results in decreased expression of EIF3A mRNA (PMID 25729387)
- [Oxaliplatin co-treated with Topotecan] results in decreased expression of EIF3J mRNA (PMID 25729387)
- [Oxaliplatin co-treated with Topotecan] results in decreased expression of EIF3L mRNA (PMID 25729387)
- [Oxaliplatin co-treated with Topotecan] results in decreased expression of EIF4G3 mRNA (PMID 25729387)
- [Oxaliplatin co-treated with Topotecan] results in decreased expression of ELF1 mRNA (PMID 25729387)
- [Oxaliplatin co-treated with Topotecan] results in decreased expression of ELK3 mRNA (PMID 25729387)
- [Oxaliplatin co-treated with Topotecan] results in decreased expression of ELMO3 mRNA (PMID 25729387)
- [Oxaliplatin co-treated with Topotecan] results in decreased expression of ELP2 mRNA (PMID 25729387)
- [Oxaliplatin co-treated with Topotecan] results in decreased expression of ELP4 mRNA (PMID 25729387)
- [Oxaliplatin co-treated with Topotecan] results in decreased expression of EMB mRNA (PMID 25729387)
- [Oxaliplatin co-treated with Topotecan] results in increased expression of EMCN mRNA (PMID 25729387)
- [Oxaliplatin co-treated with Topotecan] results in decreased expression of EMG1 mRNA (PMID 25729387)
- [Oxaliplatin co-treated with Topotecan] results in increased expression of EMID1 mRNA (PMID 25729387)
- [Oxaliplatin co-treated with Topotecan] results in increased expression of EMILIN1 mRNA (PMID 25729387)
- [Oxaliplatin co-treated with Topotecan] results in decreased expression of EML4 mRNA (PMID 25729387)
- [Oxaliplatin co-treated with Topotecan] results in increased expression of EMP1 mRNA (PMID 25729387)
- [Oxaliplatin co-treated with Topotecan] results in increased expression of ENAH mRNA (PMID 25729387)
- [Oxaliplatin co-treated with Topotecan] results in increased expression of ENC1 mRNA (PMID 25729387)
- [Oxaliplatin co-treated with Topotecan] results in increased expression of ENG mRNA (PMID 25729387)
- [Oxaliplatin co-treated with Topotecan] results in decreased expression of ENKD1 mRNA (PMID 25729387)
- [Oxaliplatin co-treated with Topotecan] results in increased expression of ENO3 mRNA (PMID 25729387)
- [Oxaliplatin co-treated with Topotecan] results in decreased expression of ENPP1 mRNA (PMID 25729387)
- [Oxaliplatin co-treated with Topotecan] results in decreased expression of ENTREP1 mRNA (PMID 25729387)
- [Oxaliplatin co-treated with Topotecan] results in increased expression of ENTREP3 mRNA (PMID 25729387)
- [Oxaliplatin co-treated with Topotecan] results in increased expression of EOLA2 mRNA (PMID 25729387)
- [Oxaliplatin co-treated with Topotecan] results in decreased expression of EP300 mRNA (PMID 25729387)
- [Oxaliplatin co-treated with Topotecan] results in decreased expression of EPB41L2 mRNA (PMID 25729387)
- [Oxaliplatin co-treated with Topotecan] results in increased expression of EPB41L4B mRNA (PMID 25729387)
- [Oxaliplatin co-treated with Topotecan] results in decreased expression of EPB42 mRNA (PMID 25729387)
- [Topotecan co-treated with Oxaliplatin] results in decreased expression of EPB42 mRNA (PMID 25729387)
- [Oxaliplatin co-treated with Topotecan] results in decreased expression of EPC2 mRNA (PMID 25729387)
- [Oxaliplatin co-treated with Topotecan] results in increased expression of EPHX1 mRNA (PMID 25729387)
- [Oxaliplatin co-treated with Topotecan] results in increased expression of EPN2 mRNA (PMID 25729387)
- [Oxaliplatin co-treated with Topotecan] results in decreased expression of EPOR mRNA (PMID 25729387)
- [Oxaliplatin co-treated with Topotecan] results in decreased expression of EPRS1 mRNA (PMID 25729387)
- [Oxaliplatin co-treated with Topotecan] results in decreased expression of EPS8 mRNA (PMID 25729387)
- [Oxaliplatin co-treated with Topotecan] results in decreased expression of ERBIN mRNA (PMID 25729387)
- [Oxaliplatin co-treated with Topotecan] results in decreased expression of ERCC6L mRNA (PMID 25729387)
- [Oxaliplatin co-treated with Topotecan] results in decreased expression of ERH mRNA (PMID 25729387)
- [Oxaliplatin co-treated with Topotecan] results in decreased expression of ERI2 mRNA (PMID 25729387)
- Lycopene inhibits the reaction [Oxaliplatin results in increased expression of ERN1 mRNA] (PMID 32544411)
- naringin inhibits the reaction [Oxaliplatin results in increased expression of ERN1 mRNA] (PMID 38037725)
- [Oxaliplatin co-treated with Topotecan] results in increased expression of ERRFI1 mRNA (PMID 25729387)
- [Oxaliplatin co-treated with Topotecan] results in increased expression of ESAM mRNA (PMID 25729387)
- [Oxaliplatin co-treated with Topotecan] results in decreased expression of ESD mRNA (PMID 25729387)
- [Oxaliplatin co-treated with Topotecan] results in decreased expression of ESPL1 mRNA (PMID 25729387)
- [Oxaliplatin co-treated with Topotecan] results in decreased expression of ETFBKMT mRNA (PMID 25729387)
- [Oxaliplatin co-treated with Topotecan] results in increased expression of ETL4 mRNA (PMID 25729387)
